Pathway figure: IL-17 induced NOTCH1 activation in oligodendrocyte progenitor cells enhances proliferation and inflammatory gene expression
Paper: IL-17 induced NOTCH1 activation in oligodendrocyte progenitor cells enhances proliferation and inflammatory gene expression. Chenhui Wang, et al. Nat Commun. 2017;8:15508. PMC5460031, F10
Text mining of the figure suggests these Homo sapiens genes: IL17RC, NOTCH1, TRAF6, TRAF2, MAML1, TRAF5, STEAP4, S100A9, PTX3, CP, CXCL1, CCL7

Caption: Left panel: canonical IL-17 signalling. IL-17 signals through a heterodimeric receptor complex composed of IL-17RA and IL-17RC. On IL-17 stimulation, Act1 is recruited to IL-17R and subsequently engages TRAF6 and Hsp90 to activate NF-κB pathway. In addition, IL-17 stimulation also promotes the formation of Act1–IKKi complex, which in turn engages TRAF2 and TRAF5 to activate the mRNA stabilization pathway. Canonical IL-17 signalling results in transcription of pro-inflammatory and neutrophil-mobilizing cytokines and chemokines; Right panel: IL-17–NOTCH pathway. In the OPC-astrocyte co-culture system, IL-17 stimulation induces NOTCH1 activation in the OPCs, resulting in inflammatory gene expression accompanied by enhanced cell proliferation and impaired maturation. IL-17 receptor A (IL-17RA) can directly interact with the NOTCH receptor NOTCH1, leading to the cleavage of the NICD. Furthermore, Act1, the adaptor protein for IL-17 signalling, forms a complex with NICD in response to IL-17 stimulation. The Act1–NICD complex translocates into the nucleus where Act1–NICD and transcription factor RBP-J are recruited to the promoters of NOTCH target genes important for inflammation and cell proliferation.
